EC 1.7.7.2: ferredoxin-nitrate reductase (BRENDA) (part 1 of 3)
Synonyms: assimilatory ferredoxin-nitrate reductase, Assimilatory nitrate reductase, narB, nitrate (ferredoxin) reductase, nitrate reductase, reductase, nitrate (ferredoxin)
BRENDA pathways: nitrate assimilation; non-pathway related
MetaCyc pathways: chlorate reduction; nitrate reduction VI (assimilatory)
KEGG pathways: Microbial metabolism in diverse environments; Nitrogen metabolism

Protein:
- Acinetobacter calcoaceticus, Anabaena cylindrica, Azotobacter chroococcum, Desmonostoc muscorum, Rhodobacter capsulatus, Synechococcus elongatus PCC 7942 = FACHB-805, Leptolyngbya boryana, Phormidium uncinatum, Phormidium uncinatum CU 1462/7, Desmonostoc muscorum 7119, Synechococcus elongatus PCC 7942 = FACHB-805 L 1402-1, Anabaena sp. 7119, Clostridium perfringens, Fischerella muscicola, Fischerella muscicola 1829, Haloferax mediterranei, Gloeobacter violaceus, Nostoc punctiforme, Synechococcus sp., Synechococcus sp. WH 8102, Thermosynechococcus sp., Thermosynechococcus sp. BP-1, Trichodesmium erythraeum, Haloferax denitrificans, Haloferax denitrificans DSM 4425, Hydrogenobacter thermophilus, Hydrogenobacter thermophilus TK-6, Synechocystis sp. PCC 6803 [Guerrero 1981, Mikami 1986, Mikami 1984, Nath Bagachi 1990, Ortega 1977, Herrero 1984, Herrero 1981, Seki-Chiba 1977, Ortega 1976, Nissen 1998, Lledo 2004, Lledo 2005, Flores 2005, Hochstein 1991, Srivastava 2017, Kameya 2017, Srivastava 2020]
- PCC 7942; Synechococcus sp. [Hirasawa 2004, Jepson 2004]
- extreme halophilic archaeon; Haloferax mediterranei [Martinez-Espinosa 2001]
- formerly known as Anacystis nidulans; Synechococcus elongatus [Flores 2005]
- heterocystous nitrogen-fixing cyanobacterial strains; Cyanobacteria [Nissen 1998]
- induction of enzyme activity under anaerobic conditions using nitrate as a terminal electron acceptor. Strain grows in the presence of nitrite concentrations as high as 40 mM; Haloferax mediterranei [Martinez-Espinosa 2006]
- phototrophic, purple sulfur bacterium; Ectothiorhodospira shaposhnikovii, Ectothiorhodospira shaposhnikovii N1 [Malofeeva 1975]
- previously classified as Nostoc muscorum 7119, filamentous nitrogen fixer; Anabaena sp. [Herrero 1981]
- strain ATCC 29413; Trichormus variabilis [Sanz 1995, Nissen 1998]
- strain PCC 6719, filamentous nitrogen fixer; Nostoc sp. [Herrero 1981]
- strain PCC 6803; Synechocystis sp. [Flores 2005]
- strain PCC 7120; Anabaena sp. [Flores 2005]
- strain PCC 7942; Synechococcus sp. [Rubio 1996]
- strains 29105 and 29150; Nostoc sp. [Nissen 1998]
- strains 7101 and 7601; Calothrix sp. [Nissen 1998]
- strains 7120 and M131; Anabaena sp. [Nissen 1998]
- unicellular cyanobacterium; Synechocystis sp. [Nissen 1998]
- unicellular non-nitrogen fixer; Synechococcus elongatus PCC 7942 = FACHB-805 [Herrero 1981]
- M0HXK1; Haloferax alexandrinus, Haloferax alexandrinus JCM 10717 [Kilic 2017a, Kilic 2017b]
- narB (P39458) (strain PCC 7942); Synechococcus sp. [Rubio 2002]
- narG (I3R9M9), narH (I3R9M8) (I3R9M9: alpha-subunit (narG), I3R9M8: beta subunit (narH)); Haloferax mediterranei, Haloferax mediterranei ATCC 33500 [Martínez-Espinosa 2015]
- Q9R6U4; Synechococcus sp. PCC 7002 [Qian 2016]

Natural substrates and products:
- the regulation of the nar gene occurs at transcriptional level induced by oxygen-limiting conditions and the presence of nitrate; Haloferax mediterranei [Lledo 2004]
- nitrate + 2 reduced ferredoxin + 2 H+ -> nitrite + H2O + 2 oxidized ferredoxin; Synechococcus sp. PCC 7002, Synechococcus elongatus PCC 7942 = FACHB-805, Synechocystis sp. PCC 6803 [Qian 2016, Srivastava 2017, Srivastava 2020]
- nitrate + 2 reduced ferredoxin + 2 H+ -> nitrite + H2O + 2 oxidized ferredoxin (the enzyme is involved in aerobic assimilatory nitrate reduction. The enzyme enables Haloferax alexandrinus to use nitrate as sole nitrogen source for growth under aerobic conditions. Haloferax alexandrinus may induce denitrification under anaerobic or microaerobic conditions using nitrate as electron acceptor); Haloferax alexandrinus, Haloferax alexandrinus JCM 10717 [Kilic 2017a]
- nitrate + reduced ferredoxin -> nitrite + H2O + oxidized ferredoxin; Synechococcus sp. [Hirasawa 2004, Jepson 2004, Rubio 2002]
- nitrate + reduced ferredoxin -> nitrite + oxidized ferredoxin (assimilatory nitrate reduction); Synechococcus elongatus PCC 7942 = FACHB-805, Anabaena cylindrica, Desmonostoc muscorum, Leptolyngbya boryana, Synechococcus elongatus PCC 7942 = FACHB-805 L 1402-1, Haloferax mediterranei, Synechococcus sp. [Guerrero 1981, Mikami 1984, Herrero 1984, Martinez-Espinosa 2001, Rubio 1996]
- nitrate + reduced ferredoxin -> nitrite + oxidized ferredoxin (first step in assimilatory reduction of nitrate); Synechococcus elongatus PCC 7942 = FACHB-805, Anabaena sp., Nostoc sp., Synechococcus elongatus PCC 7942 = FACHB-805 L 1402-1, Anabaena sp. 7119, Cyanobacteria [Herrero 1981, Nissen 1998]
- nitrate + reduced ferredoxin -> nitrite + oxidized ferredoxin (nitrate assimilation, ferredoxin-dependent photosynthetic reduction of nitrate); Desmonostoc muscorum, Desmonostoc muscorum 7119 [Ortega 1977]
- nitrate + reduced ferredoxin -> nitrite + oxidized ferredoxin (nitrate fermentation, ferredoxin is utilized as direct electron donor in nitrate reduction); Clostridium perfringens [Seki-Chiba 1977]
- nitrate + reduced ferredoxin -> nitrite + oxidized ferredoxin (reduced ferredoxin as physiological electron donor); Synechococcus elongatus PCC 7942 = FACHB-805, Anabaena cylindrica, Desmonostoc muscorum, Synechococcus sp. [Guerrero 1981, Rubio 1996]
- nitrate + reduced ferredoxin -> nitrite + oxidized ferredoxin (two-electron nitrate reduction); Leptolyngbya boryana [Mikami 1984]
- nitrate + reduced flavodoxin -> nitrite + oxidized flavodoxin + H2O (flavodoxin can physiologically substitute for ferredoxin under conditions of iron starvation); Synechococcus elongatus PCC 7942 = FACHB-805 [Guerrero 1981]

Substrates and products:
- enzyme does not use electrons from either NADH or NADPH. Dithionite is not able to reduce nitrate in the absence of reduced methyl viologen; Haloferax alexandrinus, Haloferax alexandrinus JCM 10717 [Kilic 2017b]
- not as electron donors: NADH, NADPH, FADH2, FMNH2, reduced animal cytochrome c, sodium dithionite, methylene blue, phenazine methosulfate; Ectothiorhodospira shaposhnikovii, Ectothiorhodospira shaposhnikovii N1 [Malofeeva 1975]
- not as electron donors: NADH, NADPH, FADH2, FMNH2, rubredoxin; Clostridium perfringens [Seki-Chiba 1977]
- not as electron donors: NADH, NADPH, dithionite, 8% of maximum activity with 1mM FADH2 and less than 7% of maximum activity with 1 mM reduced 2,6-dichlorophenolindophenol or phenazine methosulfate; Haloferax mediterranei [Martinez-Espinosa 2001]
- chlorate + reduced acceptor -> chlorite + acceptor; Haloferax denitrificans, Haloferax denitrificans DSM 4425 [Hochstein 1991]
- chlorate + reduced methylviologen -> chlorite + H2O + oxidized methylviologen (6% of kcat with nitrate); Synechococcus sp. [Jepson 2004]
- nitrate + 2 reduced ferredoxin + 2 H+ -> nitrite + H2O + 2 oxidized ferredoxin; Synechococcus elongatus PCC 7942 = FACHB-805 [Srivastava 2017]
- nitrate + 2 reduced ferredoxin 1 + 2 H+ -> nitrite + H2O + 2 oxidized ferredoxin 1; Hydrogenobacter thermophilus TK-6 [Kameya 2017]
- nitrate + 2 reduced ferredoxin 2 + 2 H+ -> nitrite + H2O + 2 oxidized ferredoxin 2; Hydrogenobacter thermophilus, Hydrogenobacter thermophilus TK-6 [Kameya 2017]
- nitrate + 2 reduced methyl viologen + 2 H+ -> nitrite + H2O + 2 oxidized methyl viologen; Synechococcus elongatus PCC 7942 = FACHB-805 [Srivastava 2017]
- nitrate + reduced ferredoxin -> nitrite + H2O + oxidized ferredoxin; Acinetobacter calcoaceticus, Rhodobacter capsulatus, Azotobacter chroococcum, Leptolyngbya boryana, Desmonostoc muscorum, Desmonostoc muscorum 7119, Synechococcus elongatus PCC 7942 = FACHB-805, Synechococcus elongatus PCC 7942 = FACHB-805 L 1402-1, Anabaena sp., Nostoc sp., Anabaena sp. 7119, Ectothiorhodospira shaposhnikovii, Ectothiorhodospira shaposhnikovii N1, Trichormus variabilis, Synechocystis sp., Calothrix sp., Fischerella muscicola, Fischerella muscicola 1829, Synechococcus sp., Nostoc punctiforme, Gloeobacter violaceus, Synechococcus elongatus, Trichodesmium erythraeum, Thermosynechococcus sp., Thermosynechococcus sp. BP-1, Synechococcus sp. WH 8102 [Guerrero 1981, Mikami 1986, Mikami 1984, Ortega 1977, Herrero 1984, Herrero 1981, Malofeeva 1975, Sanz 1995, Nissen 1998, Flores 2005]
- nitrate + reduced ferredoxin -> nitrite + H2O + oxidized ferredoxin (100 nM dithionite reduced ferredoxin with 94% of the activity with reduced methyl viologen); Haloferax mediterranei [Martinez-Espinosa 2001]
- nitrate + reduced ferredoxin -> nitrite + H2O + oxidized ferredoxin (coupled ferredoxin-NADPH reductase activity with NADP+-reductase system); Phormidium uncinatum, Phormidium uncinatum CU 1462/7, Desmonostoc muscorum [Nath Bagachi 1990, Ortega 1976]
- nitrate + reduced ferredoxin -> nitrite + H2O + oxidized ferredoxin (depends on reduced ferredoxin for its activity, multimodal kinetic model: a single catalytic site functions in multiple kinetic modes); Cyanobacteria [Nissen 1998]
- nitrate + reduced ferredoxin -> nitrite + H2O + oxidized ferredoxin (enzyme can not accept electrons directly from NAD(P)H, it is dependent on reduced ferredoxin as physiological electron donor); Synechococcus elongatus PCC 7942 = FACHB-805, Anabaena cylindrica, Desmonostoc muscorum [Guerrero 1981]
- nitrate + reduced ferredoxin -> nitrite + H2O + oxidized ferredoxin (ferredoxin as electron donor at neutral pH and pH 8, but not at pH 9); Clostridium perfringens [Seki-Chiba 1977]
- nitrate + reduced ferredoxin -> nitrite + H2O + oxidized ferredoxin (ratio of methyl viologen- to ferredoxin-dependent nitrate reduction is about 27); Synechococcus sp. [Rubio 1996]
- nitrate + reduced ferredoxin -> nitrite + H2O + oxidized ferredoxin (spinach ferredoxin or Anabaena ferredoxin); Synechococcus sp. [Hirasawa 2004]
- nitrate + reduced flavodoxin -> nitrite + H2O + oxidized flavodoxin; Synechococcus sp., Anabaena sp., Synechocystis sp., Nostoc punctiforme, Gloeobacter violaceus, Synechococcus elongatus, Trichodesmium erythraeum, Thermosynechococcus sp., Thermosynechococcus sp. BP-1, Synechococcus sp. WH 8102 [Flores 2005]
- nitrate + reduced methyl viologen -> nitrite + H2O + oxidized methyl viologen; Synechococcus sp., Anabaena sp., Synechocystis sp., Nostoc punctiforme, Gloeobacter violaceus, Synechococcus elongatus, Trichodesmium erythraeum, Thermosynechococcus sp., Thermosynechococcus sp. BP-1, Synechococcus sp. WH 8102 [Flores 2005]
- nitrate + reduced methyl viologen -> nitrite + H2O + oxidized methyl viologen (reduced methyl viologen is the best electron donor. No activity with either NADH (1 mM) or NADPH (1 mM) (in the presence or absence of dithionite within the reaction mixture). Dithionite is not able to reduce nitrate in the absence of reduced methyl viologen); Haloferax alexandrinus, Haloferax alexandrinus JCM 10717 [Kilic 2017a]
- nitrate + reduced methyl viologen -> nitrite + methyl viologen; Haloferax denitrificans, Haloferax denitrificans DSM 4425 [Hochstein 1991]
- nitrate + reduced methyl viologen -> nitrite + methyl viologen (reduced methyl viologen is the best electron donor. NADPH or NADH show only 2.4% of maximal activity, no activity with FADH2); Haloferax mediterranei [Lledo 2004]
- nitrate + reduced methyl viologen -> nitrite + oxidized methyl viologen; Trichormus variabilis, Synechocystis sp., Calothrix sp., Fischerella muscicola, Fischerella muscicola 1829 [Sanz 1995, Nissen 1998]
- nitrate + reduced methyl viologen -> nitrite + oxidized methyl viologen (enzyme also has methyl viologen-linked activity); Leptolyngbya boryana, Clostridium perfringens [Mikami 1986, Mikami 1984, Seki-Chiba 1977]
- nitrate + reduced methyl viologen -> nitrite + oxidized methyl viologen (enzyme uses also reduced methyl viologen as reductant); Synechococcus elongatus PCC 7942 = FACHB-805, Synechococcus elongatus PCC 7942 = FACHB-805 L 1402-1, Anabaena sp., Nostoc sp., Anabaena sp. 7119, Ectothiorhodospira shaposhnikovii, Ectothiorhodospira shaposhnikovii N1, Clostridium perfringens, Synechococcus sp., Cyanobacteria [Guerrero 1981, Herrero 1984, Herrero 1981, Malofeeva 1975, Seki-Chiba 1977, Rubio 1996, Nissen 1998]
- nitrate + reduced methyl viologen -> nitrite + oxidized methyl viologen (nitrite formation 10times higher at pH 9 than at pH 8); Clostridium perfringens [Seki-Chiba 1977]
- nitrate + reduced methyl viologen -> nitrite + oxidized methyl viologen (reduced methyl viologen is the best electron donor in vitro); Haloferax mediterranei [Martinez-Espinosa 2001]
- nitrate + reduced methylviologen -> nitrite + H2O + oxidized methylviologen; Synechococcus sp. [Hirasawa 2004, Jepson 2004]
- nitrite + acceptor -> nitrate + reduced acceptor; Haloferax mediterranei, Haloferax mediterranei ATCC 33500 [Martínez-Espinosa 2015]
- nitrite + H2O + oxidized ferredoxin <=> nitrate + reduced ferredoxin + H+; Synechococcus sp. [Hirasawa 2004]
- no significant nitrate-reducing activity is detected when NADH or NADPH is used as the electron donor. The enzyme also shows no significant reactivity toward methylviologen, benzyl viologen or ferredoxin 3 Hydrogenobacter thermophilus ? no significant nitrate-reducing activity is detected when NADH or NADPH is used as the electron donor. The enzyme also shows no significant reactivity toward methylviologen, benzyl viologen or ferredoxin 3; products: ? nitrate + 2 reduced ferredoxin 1 + 2 H+ Hydrogenobacter thermophilus nitrite + H2O + 2 oxidized ferredoxin 1; Hydrogenobacter thermophilus TK-6 [Kameya 2017]
- reduced methyl viologen + nitrate -> methyl viologen + nitrite; Haloferax alexandrinus, Haloferax alexandrinus JCM 10717 [Kilic 2017b]
- selenate + reduced methylviologen -> selenite + H2O + oxidized methylviologen (1% of kcat with nitrate); Synechococcus sp. [Jepson 2004]

Cofactors:
- narB gene with domains that might be involved in binding of the molybdenum cofactor and of an iron-sulfur cluster, but no flavin nucleotide- or heme-binding domains; Synechococcus sp. [Rubio 1996]
- no FAD or cytochromes are observed; Haloferax mediterranei [Martinez-Espinosa 2001]
- no presence of flavin, heme or cytochrome; Synechococcus elongatus PCC 7942 = FACHB-805 [Guerrero 1981]
- 4Fe-4S-center; Synechococcus sp., Anabaena sp., Synechocystis sp., Nostoc punctiforme, Gloeobacter violaceus, Synechococcus elongatus, Trichodesmium erythraeum, Thermosynechococcus sp. [Flores 2005]
- Fe-S center (presence of Fe-S clusters, with peak up to 450 nm in the fully reduced protein); Haloferax alexandrinus [Kilic 2017b]
- Ferredoxin; Synechococcus sp. PCC 7002 [Qian 2016]
- heme c (enzyme contains 1.5 heme molecules of the c-type); Rhodobacter capsulatus [Guerrero 1981]
- iron-sulfur centre; Haloferax alexandrinus [Kilic 2017a]
- iron-sulfur centre (contains 4 iron and 4 acid-labile sulfur atoms per enzyme molecule, presence of iron-sulfur cluster); Leptolyngbya boryana [Mikami 1984]
- iron-sulfur centre (enzyme contains Fe-S clusters); Haloferax mediterranei [Martinez-Espinosa 2001]
- molybdenum cofactor; Cyanobacteria, Synechococcus sp., Anabaena sp., Synechocystis sp., Nostoc punctiforme, Gloeobacter violaceus, Synechococcus elongatus, Trichodesmium erythraeum, Thermosynechococcus sp. [Nissen 1998, Flores 2005]
- molybdopterin; Synechococcus sp. [Hirasawa 2004, Jepson 2004]
- molybdopterin (bis-molybdopterin guanine dinucleotide); Synechococcus sp. [Rubio 2002]

Metals and ions:
- Ca2+ (stimulates activity about 30%); Clostridium perfringens [Seki-Chiba 1977]
- Fe2+ (stimulates activity about 50%); Clostridium perfringens [Seki-Chiba 1977]
- Iron (3Fe-4S cluster, cyclic voltammetry studies using enzyme protein films); Haloferax mediterranei [Martinez-Espinosa 2006]
- Iron (contains 4 iron and 4 acid-labile sulfur atoms per enzyme molecule); Leptolyngbya boryana [Mikami 1984]
- Iron (enzyme contains 1 [3Fe-4S] cluster); Synechococcus sp. [Rubio 2002]
- Iron (enzyme contains Fe-S clusters. NarB codes for a 219-amino-acid-residue iron Rieske protein.); Haloferax mediterranei [Lledo 2004]
- Iron (enzyme contains one iron sulfur cluster); Synechococcus sp. [Hirasawa 2004]
- Iron (molybdenum iron-sulfur protein); Leptolyngbya boryana, Clostridium perfringens [Mikami 1984, Seki-Chiba 1977]
- Iron (nitrate reductase contains 1 [4Fe-4S] cluster); Synechococcus sp. [Jepson 2004]
- Iron the enzyme contains 3.6 moles iron per mole of enzyme; Synechococcus elongatus PCC 7942 = FACHB-805 [Srivastava 2017]
- iron-sulfur centre; Haloferax alexandrinus [Kilic 2017a]
- iron-sulfur centre (contains 4 iron and 4 acid-labile sulfur atoms per enzyme molecule, presence of iron-sulfur cluster); Leptolyngbya boryana [Mikami 1984]
- iron-sulfur centre (enzyme contains Fe-S clusters); Haloferax mediterranei [Martinez-Espinosa 2001]
- iron-sulfur centre (molybdo-iron-sulfur protein); Clostridium perfringens [Seki-Chiba 1977]
- KCl (maximum activity occurrs in the absence of NaCl and decreases with increasing concentrations of NaCl so that the activity is 46% of maximum when the enzyme is assayed in the presence of 4 M NaCl. Replacing NaCl with KCl does not significantly change the response); Haloferax denitrificans [Hochstein 1991]
- KCl (up to 2 M, the highest the salt concentration, the highest the activity value. Activity is significantly higher in the presence of KCl than in the presence of NaCl); Haloferax alexandrinus [Kilic 2017a]
- Mg2+ (stimulates activity about 30%); Clostridium perfringens [Seki-Chiba 1977]
- Mn2+ (stimulates activity about 50%, stimulates reaction rate and level of nitrite formation); Clostridium perfringens [Seki-Chiba 1977]
- Molybdenum; Synechococcus sp. [Jepson 2004]
- Molybdenum (1 atom of Mo and 2 molecules of ribonucleotide-conjugated molybdopterin per molecule of protein); Synechococcus sp. [Rubio 2002]
- Molybdenum (Mo center); Leptolyngbya boryana [Mikami 1986]
- Molybdenum (enzyme contains 0.95 atom of molybdenum per enzyme molecule); Leptolyngbya boryana [Mikami 1984]
- Molybdenum (enzyme contains one molybdenum atom); Rhodobacter capsulatus [Guerrero 1981]
- Molybdenum (enzyme probably contains a bis-molybdopterin guanine dinucleotide); Synechococcus sp. [Hirasawa 2004]
- Molybdenum (essential role in catalytic activity); Synechococcus elongatus PCC 7942 = FACHB-805 [Guerrero 1981]
- Molybdenum (molybdenum iron-sulfur protein); Leptolyngbya boryana, Clostridium perfringens [Mikami 1984, Seki-Chiba 1977]
- Molybdenum (molybdoprotein); Synechococcus elongatus PCC 7942 = FACHB-805, Acinetobacter calcoaceticus, Rhodobacter capsulatus, Azotobacter chroococcum [Guerrero 1981]
- Molybdenum the enzyme contains 0.93 moles molybdenum per mole of enzyme; Synechococcus elongatus PCC 7942 = FACHB-805 [Srivastava 2017]
- NaCl (activity depends on salt concentration); Haloferax mediterranei [Martinez-Espinosa 2001]
- NaCl (maximum activity occurrs in the absence of NaCl and decreases with increasing concentrations of NaCl so that the activity is 46% of maximum when the enzyme is assayed in the presence of 4 M NaCl. Replacing NaCl with KCl does not significantly change the response); Haloferax denitrificans [Hochstein 1991]
- NaCl (up to 2 M, the highest the salt concentration, the highest the activity value. Activity is significantly higher in the presence of KCl than in the presence of NaCl); Haloferax alexandrinus [Kilic 2017a]

Activators (+):
- enzyme synthesis is induced by nitrate; Clostridium perfringens, Trichormus variabilis [Seki-Chiba 1977, Sanz 1995]
- nitrate plays an active role in enzyme synthesis, ammonia acts as antagonist; Anabaena sp., Nostoc sp. [Herrero 1981]
- Cyanate (stimulates); Acinetobacter calcoaceticus, Azotobacter chroococcum [Guerrero 1981]

Inhibitors (-):
- enzyme synthesis is repressed in presence of ammonia as a result of its metabolism, nitrate is not required as an obligate inducer; Synechococcus elongatus PCC 7942 = FACHB-805 [Herrero 1981]
- nitrate plays an active role in enzyme synthesis, ammonia acts as antagonist; Anabaena sp., Nostoc sp. [Herrero 1981]
- not inhibited by 0.1 mM p-chloromercuribenzoate, enzyme formation is induced by nitrate and inhibited by 0.5 mM tungstate, but recovered by 0.1 mM molybdate; Clostridium perfringens [Seki-Chiba 1977]
- not inhibited by potassium chlorate, dithiothreitol, p-hydroxymercuribenzoate, sulfite; Haloferax mediterranei [Martinez-Espinosa 2001]
- ammonia (after initial slight stimulation rapid and complete inhibition, promotes conversion of ferredoxin-nitrate reductase into its reduced inactive form, metabolic interconversion); Desmonostoc muscorum [Ortega 1977]
- azide (1 mM, 68% loss of activity); Haloferax mediterranei [Lledo 2004]
- azide (1 mM, 90% inhibition); Haloferax alexandrinus [Kilic 2017a]
- azide (74% inhibition); Clostridium perfringens [Seki-Chiba 1977]
- azide (competitive inhibition); Synechococcus sp. [Jepson 2004]
- azide (competitive inhibitor); Leptolyngbya boryana [Mikami 1986]
- azide (competitive inhibitor with respect to nitrate); Haloferax denitrificans [Hochstein 1991]
- azide (potent inhibitor, 79% loss of activity); Haloferax mediterranei [Martinez-Espinosa 2001]
- Chlorate (competitive inhibitor with respect to nitrate); Haloferax denitrificans [Hochstein 1991]
- cyanide; Acinetobacter calcoaceticus, Azotobacter chroococcum [Guerrero 1981]
- cyanide (1 mM, 76% loss of activity); Haloferax mediterranei [Lledo 2004]
- cyanide (1 mM, 98% inhibition); Haloferax alexandrinus [Kilic 2017a]
- cyanide (10 mM, 87% inhibition); Clostridium perfringens [Seki-Chiba 1977]
- cyanide (almost complete inhibition); Haloferax mediterranei [Martinez-Espinosa 2001]
- cyanide (competitive inhibitor); Leptolyngbya boryana [Mikami 1986]
- cyanide (mixed inhibition, 50% inhibition at 0.01 mM); Synechococcus sp. [Jepson 2004]
- cyanide (powerful inhibitor); Synechococcus elongatus PCC 7942 = FACHB-805 [Guerrero 1981]
- cyanide (preincubating the enzyme with cyanide increases the extent of inhibition which in turn is intensified when dithionite is present. Although cyanide is a noncompetitive inhibitor with respect to nitrate, nitrate protects against inhibition); Haloferax denitrificans [Hochstein 1991]
- Dithionite (1 mM, 24% loss of activity); Haloferax mediterranei [Lledo 2004]
- Dithionite (converts native enzyme in modified form without ferredoxin-linked activity but retained methyl viologen-linked activity); Leptolyngbya boryana [Mikami 1984]
- Dithionite (inactivation can be suppressed by cyanide and azide and specifically prevented by superoxide dismutase); Leptolyngbya boryana [Mikami 1986]
- EDTA (1 mM, 22% loss of activity); Haloferax mediterranei [Lledo 2004]
- EDTA (1 mM, 52% inhibition); Haloferax alexandrinus [Kilic 2017a]
- EDTA (partial inhibition, 43% loss of activity); Haloferax mediterranei [Martinez-Espinosa 2001]
- EDTA (photoactivated EDTA, irreversible inactivation); Leptolyngbya boryana [Mikami 1986]
- FAD (photoactivated FAD, irreversible inactivation); Leptolyngbya boryana [Mikami 1986]
- KCl (inhibition of nitrate reductase-ferredoxin complex formation at high ionic strength); Synechococcus sp. [Hirasawa 2004]
- light (light- and oxygen-dependent inactivation of enzyme activity in absence but not in presence of any added nitrogen source, inactivation may result from an oxidative modification of enzyme, assay in cell suspension); Synechococcus elongatus PCC 7942 = FACHB-805 [Herrero 1984]
- MgSO4 (inhibition of nitrate reductase-ferredoxin complex formation at high ionic strength); Synechococcus sp. [Hirasawa 2004]
- N-acetylsuccinimide (115fold excess, loss of more than 80% and 5-10% loss of ferredoxin-dependent and methylviologen dependent activity after 1 h, respectively); Synechococcus sp. [Hirasawa 2004]
- NaCl (more than 80% inhibition above 200 mM, inhibition of nitrate reductase-ferredoxin complex formation at high ionic strength); Synechococcus sp. [Hirasawa 2004]
- oxygen (light- and oxygen-dependent inactivation of enzyme activity in absence but not in presence of any added nitrogen source, inactivation may result from an oxidative modification of enzyme, assay in cell suspension); Synechococcus elongatus PCC 7942 = FACHB-805 [Herrero 1984]
- p-hydroxymercuribenzoate; Acinetobacter calcoaceticus, Azotobacter chroococcum [Guerrero 1981]
- p-hydroxymercuribenzoate (powerful inhibitor); Synechococcus elongatus PCC 7942 = FACHB-805 [Guerrero 1981]
- Phenylglyoxal (76fold excess, approx. 60% and 20% loss of ferredoxin dependent and methylviologen dependent activity after 2 h, respectively); Synechococcus sp. [Hirasawa 2004]
- sulfite (1 mM, 30% inhibition); Haloferax alexandrinus [Kilic 2017a]
- thiocyanate (10 mM, 53% inhibition. Preincubating for 1 h does not increase the inhibition); Haloferax denitrificans [Hochstein 1991]

Ki:
- 0.0007 mM for azide (37°C, pH 7.2); Haloferax denitrificans [Hochstein 1991]
- 0.5 mM for cyanide (37°C, pH 7.2); Haloferax denitrificans [Hochstein 1991]
- 0.8 mM for Chlorate (37°C, pH 7.2); Haloferax denitrificans [Hochstein 1991]
- 13 mM for azide (25°C, pH 8.0); Synechococcus sp. [Jepson 2004]

References:
[Guerrero 1981] Guerrero, M.G.; Vega, J.M.; Losada, M. The assimilatory nitrate-reducing system and its regulation (1981), Annu. Rev. Plant Physiol., 32, 169-204.
[Mikami 1986] Mikami, B.; Ida, S. Reversible inactivation of ferredoxin-nitrate reductase from the cyanobacterium Plectonema boryanum. The role of superoxide anion and cyanide (1986), Plant Cell Physiol., 27, 1013-1021.
[Mikami 1984] Mikami, B.; Ida, S. Purification and properties of ferredoxin-nitrate reductase from the cyanobacterium Plectonema boryanum (1984), Biochim. Biophys. Acta, 791, 294-304.
[Nath Bagachi 1990] Nath Bagachi, S.; Singh Chauhan, V.; Palod, A. Hetrerotrophy and nitrate metabolism in a cyanobacterium Phormidium uncinatum (1990), Curr. Microbiol., 21, 53-57.
[Ortega 1977] Ortega, T.; Rivas, J.; Cardenas, J.; Losada, M. Metabolic interconversion of ferredoxin-nitrate reductase and NADP reductase of Nostoc muscorum (1977), Biochem. Biophys. Res. Commun., 78, 185-193.
[Herrero 1984] Herrero, A.; Flores, E.; Guerrero, M.G. Regulation of the nitrate reductase level in anacystis nidulans: Activity decay under nitrogen stress (1984), Arch. Biochem. Biophys., 234, 454-459.
[Herrero 1981] Herrero, A.; Flores, E.; Guerrero, M.G. Regulation of nitrate reductase levels in the cyanobacteria Anacystis nidulans, Anabaena sp. strain 7119, and Nostoc sp. strain 6719 (1981), J. Bacteriol., 145, 175-180.
[Malofeeva 1975] Malofeeva, I.V.; Kondratieva, E.N.; Rubin, A.B. Ferredoxin-linked nitrate reductase from the phototrophic bacterium Ectothiorhodospira shaposhnikovii (1975), FEBS Lett., 53, 188-189.
[Seki-Chiba 1977] Seki-Chiba, S.; Ishimoto, M. Studies on nitrate reductase of Clostridium perfringens. Purification, some properties, and effect of tungstate on its formation (1977), J. Biochem., 82, 1663-1671.
[Ortega 1976] Ortega, T.; Castillo, F.; Cardenas, J. Photolysis of water coupled to nitrate reduction by Nostoc muscorum subcellular particles (1976), Biochem. Biophys. Res. Commun., 71, 885-891.
[Martinez-Espinosa 2001] Martinez-Espinosa, R.M.; Marhuenda-Egea, F.C.; Bonete, M.J. Assimilatory nitrate reductase from the haloarchaeon Haloferax mediterranei: Purification and characterization (2001), FEMS Microbiol. Lett., 204, 381-385.
[Rubio 1996] Rubio, L.M.; Herrero, A.; Flores, E. A cyanobacterial narB gene encodes a ferredoxin-dependent nitrate reductase (1996), Plant Mol. Biol., 30, 845-850.
[Sanz 1995] Sanz, A.P.; Moreno-Vivian, C.; Maldonado, J.M.; Gonzales-Fontes, A. Effect of a constant supply of different nitrogen sources on protein and carbohydrate content and enzyme activities of Anabaena variabilis cells (1995), Physiol. Plant., 95, 39-44.
[Nissen 1998] Nissen, P.; Martin-Nieto, J. Multimodal kinetics: Cyanobacterial nitrate reductase and other enzyme, transport and binding systems (1998), Physiol. Plant., 104, 503-511.
[Hirasawa 2004] Hirasawa, M.; Rubio, L.M.; Griffin, J.L.; Flores, E.; Herrero, A.; Li, J.; Kim, S.K.; Hurley, J.K.; Tollin, G.; Knaff, D.B. Complex formation between ferredoxin and Synechococcus ferredoxin: nitrate oxidoreductase (2004), Biochim. Biophys. Acta, 1608, 155-162.
[Lledo 2004] Lledo, B.; Martinez-Espinosa, R.M.; Marhuenda-Egea, F.C.; Bonete, M.J. Respiratory nitrate reductase from haloarchaeon Haloferax mediterranei: biochemical and genetic analysis (2004), Biochim. Biophys. Acta, 1674, 50-59.
[Jepson 2004] Jepson, B.J.N.; Anderson, L.J.; Rubio, L.M.; Taylor, C.J.; Butler, C.S.; Flores, E.; Herrero, A.; Butt, J.N.; Richardson, D.J. Tuning a nitrate reductase for function: the first spectropotentiometric characterization of a bacterial assimilatory nitrate reductase reveals novel redox properties (2004), J. Biol. Chem., 279, 32212-32218.
[Rubio 2002] Rubio, L.M.; Flores, E.; Herrero, A. Purification, cofactor analysis, and site-directed mutagenesis of Synechococcus ferredoxin-nitrate reductase (2002), Photosynth. Res., 72, 13-26.
[Martinez-Espinosa 2006] Martinez-Espinosa, R.M.; Richardson, D.J.; Butt, J.N.; Bonete, M.J. Respiratory nitrate and nitrite pathway in the denitrifier haloarchaeon Haloferax mediterranei (2006), Biochem. Soc. Trans., 34, 115-117.
[Lledo 2005] Lledo, B.; Marhuenda-Egea, F.C.; Martinez-Espinosa, R.M.; Bonete, M.J. Identification and transcriptional analysis of nitrate assimilation genes in the halophilic archaeon Haloferax mediterranei (2005), Gene, 361, 80-88.
[Flores 2005] Flores, E.; Frias, J.E.; Rubio, L.M.; Herrero, A. Photosynthetic nitrate assimilation in cyanobacteria (2005), Photosynth. Res., 83, 117-133.
[Hochstein 1991] Hochstein, L.; Lang, F. Purification and properties of a dissimilatory nitrate reductase from Haloferax denitrificans (1991), Arch. Biochem. Biophys., 288, 380-385.
[Martínez-Espinosa 2015] Martínez-Espinosa, R.M.; Richardson, D.J.; Bonete, M.J. Characterisation of chlorate reduction in the haloarchaeon Haloferax mediterranei (2015), Biochim. Biophys. Acta, 1850, 587-594.
[Kilic 2017a] Kilic, V.; Kilic, G.A.; Kutlu, H.M.; Martinez-Espinosa, R.M. Nitrate reduction in Haloferax alexandrinus: the case of assimilatory nitrate reductase (2017), Extremophiles, 21, 551-561.
[Qian 2016] Qian, X.; Kumaraswamy, G.K.; Zhang, S.; Gates, C.; Ananyev, G.M.; Bryant, D.A.; Dismukes, G.C. Inactivation of nitrate reductase alters metabolic branching of carbohydrate fermentation in the cyanobacterium Synechococcus sp. strain PCC 7002 (2016), Biotechnol. Bioeng., 113, 979-988 .
[Srivastava 2017] Srivastava, A.P.; Hardy, E.P.; Allen, J.P.; Vaccaro, B.J.; Johnson, M.K.; Knaff, D.B. Identification of the ferredoxin-binding site of a ferredoxin-dependent cyanobacterial nitrate reductase (2017), Biochemistry, 56, 5582-5592 .
[Kilic 2017b] Kilic, V.; Kilic, G.A.; Kutlu, H.M.; Martinez-Espinosa, R.M. Nitrate reduction in Haloferax alexandrinus the case of assimilatory nitrate reductase (2017), Extremophiles, 21, 551-561 .
[Kameya 2017] Kameya, M.; Kanbe, H.; Igarashi, Y.; Arai, H.; Ishii, M. Nitrate reductases in Hydrogenobacter thermophilus with evolutionarily ancient features distinctive localization and electron transfer (2017), Mol. Microbiol., 106, 129-141 .
[Srivastava 2020] Srivastava, A.P.; Mishra, N.; Prasad, R.L.A.; Rajesh, P.; Knaff, D.B. Thermodynamics of ferredoxin binding to cyanobacterial nitrate reductase (2020), Photosynth. Res., 144, 73-84 .